2,3-Dimethylmaleate
KEGG compound C00922
Also called: Dimethylmaleic acid

Properties:
* Formula: C6H8O4
* Exact mass: 144.0423
* Mol weight: 144.13

Reactions:
* 2,3-Dimethylmaleate + H2O <=> (2R,3S)-2,3-Dimethylmalate (R03069, EC 4.2.1.85)
* Methylitaconate <=> 2,3-Dimethylmaleate (R03070, EC 5.3.3.6)

Pathways:
* Nicotinate and nicotinamide metabolism (map00760)
* Microbial metabolism in diverse environments (map01120)

Cross-references:
* CAS: 488-21-1
* PubChem: 4176
* ChEBI: 17081 23812
* J-GLOBAL: J662.562B
